Kinetic measurements of one enzymatic reaction
Zea mays: cytokinin dehydrogenase (EC 1.5.99.12), CKX1 (Q9T0N8). Source: Catalytic reaction of cytokinin dehydrogenase: preference fro quinones as electron acceptors (PMID 14965342).
  forward direction; rate law Ternary Complex Mechanism; recombinant; pH 6.5, 37 °C; concentration(unknown compound) 4.5e-09 to 7.3e-07 M, concentration(N6-(delta2-Isopentenyl)-adenine) 0.00015 M, kcat 143.6 s^-1, Km(2,3-Dimethoxy-5-methyl-1,4-benzoquinone) 0.00021 M, concentration(2,3-Dimethoxy-5-methyl-1,4-benzoquinone) 0.0005 M
  forward direction; rate law Ternary Complex Mechanism; recombinant; pH 6.5, 37 °C; concentration(unknown compound) 4.5e-09 to 7.3e-07 M, concentration(N6-(delta2-Isopentenyl)-adenine) 0.00015 M, concentration(2,3-Dimethoxy-5-methyl-1,4-benzoquinone) 0.0005 M, kcat 143.6 s^-1, Km(N6-(delta2-Isopentenyl)-adenine) 4e-05 M
  forward direction; inhibited by N-(2-chloro-4-pyridyl)-N9-phenylurea; rate law Competitive inhibition; recombinant; pH 6.5, 37 °C; concentration(N6-(delta2-Isopentenyl)-adenine) 0.00015 M, concentration(N-(2-chloro-4-pyridyl)-N9-phenylurea) 0 to 0.00014 M, concentration(unknown compound) 4.5e-09 to 7.3e-07 M, Ki(N-(2-chloro-4-pyridyl)-N9-phenylurea) 6.3e-05 M, concentration(2,3-Dimethoxy-5-methyl-1,4-benzoquinone) 0.0001 to 0.0005 M
  forward direction; inhibited by N-(2-chloro-4-pyridyl)-N9-phenylurea; rate law Uncompetitive inhibition; recombinant; pH 6.5, 37 °C; concentration(2,3-Dimethoxy-5-methyl-1,4-benzoquinone) 0.0005 M, concentration(unknown compound) 4.5e-09 to 7.3e-07 M, concentration(N-(2-chloro-4-pyridyl)-N9-phenylurea) 0 to 0.0001 M, concentration(N6-(delta2-Isopentenyl)-adenine) 1.5e-05 to 0.0001 M, Ki(N-(2-chloro-4-pyridyl)-N9-phenylurea) 1.4e-05 M

Reaction: H2O + N6-(delta2-Isopentenyl)-adenine + 2,3-Dimethoxy-5-methyl-1,4-benzoquinone <-> Adenine + Reduced acceptor + 3-Methylbut-2-enal (SABIO-RK)
MetaNetX Reaction: MNXR132854